Organism: Mus musculus

Ligands in cell-cell communication lists:
1. Clec2d (C-type lectin domain family 2 member D): listed by CellChatDB v2, OmniPath ligrecextra; CLEC signalling; cell-cell contact; PMID 24223577, 29721382, 14990792, 36028489, 26147876, 12858173
2. Clec2h (C-type lectin domain family 2 member H): listed by CellChatDB v2, OmniPath ligrecextra; CLEC signalling; cell-cell contact; PMID 24223577, 29721382, 14990792, 36028489, 26147876, 12858173
3. Clec2e (C-type lectin domain family 2 member E): listed by CellChatDB v2; CLEC signalling; cell-cell contact; PMID 24223577
4. Clec2f (C-type lectin domain family 2 member F): listed by CellChatDB v2; CLEC signalling; cell-cell contact; PMID 24223577
5. Clec2g (C-type lectin domain family 2 member G): listed by CellChatDB v2; CLEC signalling; cell-cell contact; PMID 24223577
6. Clec2i (C-type lectin domain family 2 member I): listed by CellChatDB v2; CLEC signalling; cell-cell contact; PMID 24223577
7. F5CSM8: listed by OmniPath ligrecextra; PMID 24223577, 29721382, 14990792, 36028489, 26147876, 12858173
8. H7BWZ4: listed by OmniPath ligrecextra; PMID 24223577, 29721382, 14990792, 36028489, 26147876, 12858173

Receptor: Klrb1
Protein name: Killer cell lectin-like receptor subfamily B member 1